# (Glc)2 (P)1
KEGG glycan G10518

[Properties]
  Mass: 422.3
  Composition: (Glc)2 (P)1

[Reactions]
  G10518 + H2O <=> D-Glucose + D-Glucose 6-phosphate (R06112, EC 3.2.1.86)
  ATP + Cellobiose <=> ADP + G10518 (R06176, EC 2.7.1.85)

[Comment]
  Same as: C04534

[Cross-references]
  GlyTouCan: G92315KF
  JCGGDB: JCGG-STR015377
